A biochemical reaction

[Equation]
Urethane + H2O <=> Ethanol + CO2 + Ammonia

[Compounds]
H2O (C00001, H2O)
CO2 (C00011, CO2)
Ammonia (C00014, NH3)
Ethanol (C00469, C2H6O)
Urethane (C01537, C3H7NO2)

[Substrate-product pairs]
Ethanol / Urethane (RC00041)

Name of this reaction: urethane amidohydrolase (decarboxylating)
KEGG reaction R02359

[Enzymes]
urethanase (EC 3.5.1.75)

[Cross-references]
RHEA: 21375
